Relations of Homo sapiens B3GNT8 in Recon X, through Pathway Commons
The pairs below are inferred automatically from reactions and complexes. Any citations are for those, not for the pair itself.

B3GNT8 catalyses a step that follows the step catalysed by B4GALT1 [PMID 1903938, 3094506, 3144273, 9405390, 9405606, 9435216 and 6 more]; B4GALT5 [PMID 1903938, 3094506, 3144273, 9405390, 9405606, 9435216 and 6 more]; SLC35D2 [PMID 9405606, 9417100, 10393322, 10747980, 11042166, 11283017 and 9 more]; ST3GAL1 [PMID 7901202, 8027041, 8288606, 8920913, 9405606, 10504389 and 6 more]; ST3GAL2 [PMID 7901202, 8027041, 8288606, 8920913, 9405606, 10504389 and 6 more].
B3GNT8 catalyses a step that precedes the step catalysed by B4GALT1 [PMID 1903938, 3094506, 3144273, 9405390, 9405606, 9435216 and 6 more]; B4GALT5 [PMID 1903938, 3094506, 3144273, 9405390, 9405606, 9435216 and 6 more]; CHST2 [PMID 9405606, 9722682, 10330415, 10491328, 10747980, 10913333 and 8 more]; CHST4 [PMID 9405606, 9722682, 10330415, 10491328, 10747980, 10913333 and 8 more]; CHST6 [PMID 9405606, 9722682, 10330415, 10491328, 10747980, 10913333 and 8 more]; ENTPD4 [PMID 9405606, 9556635, 10393803, 10747980, 10858452, 11042166 and 4 more].
B3GNT8 controls consumption of UDP-N-acetyl-alpha-D-glucosamine(2-) [PMID 9405606, 9417100, 10747980, 11042166, 11283017, 11821425 and 6 more].
B3GNT8 controls production of UDP(3-) [PMID 9405606, 9417100, 10747980, 11042166, 11283017, 11821425 and 6 more].